ZNF655 (zinc finger protein 655)
Signalling relations curated in SPIKE. Organism: Homo sapiens.

Interacts with: TRIP13 (IP) [PMID 16189514]; MAGEA11 (IP) [PMID 16189514]; INTS13 (Y2H) [PMID 17145710]; MTUS2 (IP) [PMID 16189514]; CDK4 (Y2H) [PMID 15558030, 17145710]; TRIM37 (IP) [PMID 16189514, 16713569]; VAV1 (Y2H) [PMID 15558030, 17145710]; KRTAP4-12 (IP) [PMID 16189514, 16713569]